Reaction: 2 NAD+ + H2O + UDP-D-glucose <-> 2 NADH + H+ + UDPglucuronate (SABIO-RK)

Saccharum hybrid: UDP-glucose 6-dehydrogenase (EC 1.1.1.22).
  UDP-D-glucose + H2O + NAD+ => UDPglucuronate + H+ + NADH; rate law Michaelis-Menten; pH 8.4, 25 °C; concentration(unknown compound) 0.0003333 M s^-1, Km(UDP-D-glucose) 1.87e-05 ± 8e-07 M, concentration(NAD+) 0.004 M, concentration(UDP-D-glucose) 1.1e-05 to 0.0001 M
  UDP-D-glucose + H2O + NAD+ => UDPglucuronate + H+ + NADH; rate law Michaelis-Menten; pH 8.4, 25 °C; concentration(UDP-D-glucose) 0.005 M, concentration(NAD+) 3.9e-05 to 0.00035 M, concentration(unknown compound) 0.0003333 M s^-1, Km(NAD+) 7.22e-05 ± 2.7e-06 M
  UDP-D-glucose + H2O + NAD+ => NADH + UDPglucuronate + H+; rate law Competitive product inhibition; pH 8.4, 25 °C; concentration(UDP-D-glucose) 1e-05 to 0.0001 M, concentration(NAD+) 0.0036 M, Ki(UDPglucuronate) 0.000292 M, concentration(unknown compound) 0.0003333 M s^-1, concentration(UDPglucuronate) 0 to 0.0004 M
Saccharum hybrid: UDP-glucose 6-dehydrogenase (EC 1.1.1.22). Source: Purification and kinetic properties of UDP-glucose dehydrogenase from sugarcane (PMID 12413493).
  UDP-D-glucose + H2O + NAD+ => UDPglucuronate + NADH + H+; tissue stem; inhibited by UDPxylose; rate law Competitive inhibition; pH 8.4, 25 °C; concentration(UDPxylose) 0 to 2.5e-05 M, concentration(NAD+) 0.0036 M, concentration(unknown compound) 0.0003333 M s^-1, Ki(UDPxylose) 1.71e-05 M, concentration(UDP-D-glucose) 1.5e-05 to 0.0001 M